Category: Diabetes Mellitus, Ketosis-Prone
Organism: Homo sapiens
Source: DisGeNet, disease

Members (43):
1. ABCC8, AIFM1, BACH2, C1QTNF6, CASP12, CAT, CCL20, CD69, CHRM2, CLEC16A, CP, CRP, CTSH, DDIT3, FGF21, FOXP3, GLIS3, HLA-DQA1, HLA-DQB1, HLA-DRB1, HNF1A, HP, HSD11B2, IFNG, IGF1, IL10, IL19, IL20, IL27, IL2RA, INS, ITPR3, KCNJ11, NOS1, NOS3, OAS1, PAX4, PRKCQ, PTPN22, SLC11A1, SLC29A3, STAT3, TNF